Ortholog: [histone H3]-N6,N6-dimethyl-L-lysine4 FAD-dependent demethylase
KEGG ortholog K19413
Symbol: KDM1B, AOF1, LSD2
EC: 1.14.99.66

Functional classification:
  KEGG Orthology (KO) > Brite Hierarchies > Protein families: genetic information processing > Chromosome and associated proteins
  Chromosome and associated proteins > Eukaryotic type > Histone modification proteins > Histone demethylases

Genes in model organisms:
  Homo sapiens (human): KDM1B
  Mus musculus (house mouse): Kdm1b
  Caenorhabditis elegans (nematode): amx-1
  Rattus norvegicus (rat): Kdm1b
  Danio rerio (zebrafish): kdm1b

References:
  Ciccone DN et al. KDM1B is a histone H3K4 demethylase required to establish maternal genomic imprints. Nature 461:415-8 (2009) PMID:19727073
  Fang R et al. Human LSD2/KDM1b/AOF1 regulates gene transcription by modulating intragenic H3K4me2 methylation. Mol Cell 39:222-33 (2010) PMID:20670891
